Type: protein
Organism: Homo sapiens

Curated causal relations that act on it:
- BTK (Tyrosine-protein kinase BTK) up-regulates the activity of [this protein] by phosphorylation at Tyr139 (KVEEPSIyESVRVHT).
  Evidence (PMID 10880360; B-lymphocyte): Src family kinases mediate receptor-stimulated, phosphoinositide 3-kinase-dependent, tyrosine phosphorylation of dual adaptor for phosphotyrosine and 3-phosphoinositides-1 in endothelial and B cell lines yrosine phosphorylation of DAPP-1 appears important for appropriate intracellular targeting and creates a potential binding site for Src homology 2 domain-containing proteins.
  Evidence (PMID 11524430; in vitro): We present a number of lines of evidence that in vivo, Src-type tyrosine kinases are responsible for the phosphorylation of tyrosine 139 in DAPP-1.   Although Btk appears to phosphorylate DAPP-1 relatively efficiently both in Sf9 cells and in vitro, we find no evidence that in either B cells or PAE cells Btk family kinases phosphorylate DAPP-1.
- LCK (Tyrosine-protein kinase Lck) up-regulates the activity of [this protein] by phosphorylation at Tyr139 (KVEEPSIyESVRVHT).
  Evidence (PMID 10880360): Src family kinases mediate receptor-stimulated, phosphoinositide 3-kinase-dependent, tyrosine phosphorylation of dual adaptor for phosphotyrosine and 3-phosphoinositides-1 in endothelial and B cell lines yrosine phosphorylation of DAPP-1 appears important for appropriate intracellular targeting and creates a potential binding site for Src homology 2 domain-containing proteins.
- LYN (Tyrosine-protein kinase Lyn) up-regulates the activity of [this protein] by phosphorylation at Tyr139 (KVEEPSIyESVRVHT).
  Evidence (PMID 10880360; B-lymphocyte): Src family kinases mediate receptor-stimulated, phosphoinositide 3-kinase-dependent, tyrosine phosphorylation of dual adaptor for phosphotyrosine and 3-phosphoinositides-1 in endothelial and B cell lines yrosine phosphorylation of DAPP-1 appears important for appropriate intracellular targeting and creates a potential binding site for Src homology 2 domain-containing proteins.
- SRC (Proto-oncogene tyrosine-protein kinase Src) up-regulates the activity of [this protein] by phosphorylation at Tyr139 (KVEEPSIyESVRVHT).
  Evidence (PMID 10880360; Homo sapiens, B-lymphocyte): Src family kinases mediate receptor-stimulated, phosphoinositide 3-kinase-dependent, tyrosine phosphorylation of dual adaptor for phosphotyrosine and 3-phosphoinositides-1 in endothelial and B cell linesyrosine phosphorylation of DAPP-1 appears important for appropriate intracellular targeting and creates a potential binding site for Src homology 2 domain-containing proteins.

Regulated entity: DAPP1
Identifier: Q9UN19
Protein name: Dual adapter for phosphotyrosine and 3-phosphotyrosine and 3-phosphoinositide